GMP biosynthesis in Streptococcus pneumoniae (strain JJA)

Class: Purine metabolism

Sub-pathway: GMP from XMP (L-Gln route)
Step 1 of 1: GMP synthase [glutamine-hydrolyzing], gene guaA (SPJ_1344), UniProt C1CF29, EC 6.3.5.2
  XMP + L-glutamine + ATP + H2O = GMP + L-glutamate + AMP + diphosphate + 2 H(+) [RHEA:11680]
  Evidence for the pathway: by sequence model
